A human disease entry

[Genes]
IL1RN (interleukin 1 receptor antagonist)

[Pathways]
Cytokine-cytokine receptor interaction (hsa04060)

[Drugs]
Anakinra

The disease described above: Interleukin 1 receptor antagonist deficiency
KEGG disease H01275
Also called: Multifocal osteomyelitis with periostitis and pustulosis
Category: Immune system disease

Interleukin 1 receptor antagonist deficiency (DIRA) is a rare autosomal recessive autoinflammatory disease caused by mutations in IL1RN. The absence of interleukin 1 receptor (IL-1R) antagonist allows unopposed action of IL-1, resulting in life threatening systemic inflammation with skin and bone involvement.

[Parent group]
Chronic recurrent multifocal osteomyelitis

[Classification]
Human diseases in ICD-11 classification > 04 Diseases of the immune system > Autoinflammatory disorders > 4A6Y  Other specified autoinflammatory disorders

[Cross-references]
ICD-11: 4A6Y
MeSH: C557815
OMIM: 612852

[References]
Aksentijevich I et al. An autoinflammatory disease with deficiency of the interleukin-1-receptor antagonist. N Engl J Med 360:2426-37 (2009) doi:10.1056/NEJMoa0807865
